ACADL
Organism: Homo sapiens
Identifier: P28330
Protein name: Long-chain specific acyl-CoA dehydrogenase, mitochondrial

Regulation collected from pathway and interaction resources:
- Signalling regulators without a cited paper, each activates ACADL: PPARD, RXRA, RXRB, RXRG [Wang]
- PPARA (Peroxisome proliferator-activated receptor alpha) induces transcription of ACADL [TRRUST, DoRothEA confidence D; PMID 20110263]

Intercellular roles and location: intracellular